TBXA2R, thromboxane A2 receptor (Homo sapiens)
==============================================

Lipid-related gene in the LIPID MAPS Proteome Database (LMP001995). Gene ID 6915. UniProt P21731.

Synonyms: BDPLT13; TXA2-R
Alternate names: thromboxane A2 receptor; prostanoid TP receptor
Map Location: 19p13.3
Summary: This gene encodes a member of the G protein-coupled receptor family. The protein interacts with thromboxane A2 to induce platelet aggregation and regulate hemostasis. A mutation in this gene results in a bleeding disorder. Multiple transcript variants encoding different isoforms have been found for this gene. [provided by RefSeq, Oct 2009]
Disease: Bleeding disorder, platelet-type 13 (BDPLT13) [MIM
Function: Receptor for thromboxane A2 (TXA2), a potent stimulator of platelet aggregation. The activity of this receptor is mediated by a G-protein that activates a phosphatidylinositol-calcium second messenger system. In the kidney, the binding of TXA2 to glomerular TP receptors causes intense vasoconstriction. Activates phospholipase C. Isoform 1 activates adenylyl cyclase. Isoform 2 inhibits adenylyl cyclase.
Similarity: Belongs to the G-protein coupled receptor 1 family.
Subcellular Location: Cell membrane; Multi-pass membrane protein.
Subunit: Interacts with RPGRIP1L. Interacts with PSMA3. Interacts with GNB2L1/RACK1; the interaction regulates TBXA2R cell surface expression. {ECO
KEGG pathways: Calcium signaling pathway; Platelet activation
Reactome pathways: Thromboxane signalling through TP receptor
GO function: guanyl-nucleotide exchange factor activity (TAS); thromboxane A2 receptor activity (TAS)
GO process: blood coagulation (TAS); G-protein coupled receptor signaling pathway (TAS); inflammatory response (IEA); platelet activation (TAS); positive regulation of angiogenesis (IEA); positive regulation of blood pressure (IEA); positive regulation of cytosolic calcium ion concentration (IEA); positive regulation of GTPase activity (TAS); positive regulation of smooth muscle contraction (IEA); positive regulation of vasoconstriction (IEA); response to drug (IEA); response to lipopolysaccharide (IEA); response to nutrient (IEA); second-messenger-mediated signaling (IEA); thromboxane A2 signaling pathway (TAS)
GO component: acrosomal vesicle (IEA); integral component of plasma membrane (TAS); plasma membrane (TAS)
Domains: G protein-coupled receptor, rhodopsin-like; GPCR, rhodopsin-like, 7TM; Prostanoid receptor; Thromboxane receptor